alpha-hydroxy-gamma-methylmercaptobutyric acid
Sus scrofa, Comparative Toxicogenomics Database, MeSH C008391

Interactions in context:
- [Zinc binds to alpha-hydroxy-gamma-methylmercaptobutyric acid] inhibits the reaction [Diquat results in decreased expression of CAT mRNA] (PMID 32280687)
- [Zinc binds to alpha-hydroxy-gamma-methylmercaptobutyric acid] inhibits the reaction [Diquat results in decreased expression of GPX1 mRNA] (PMID 32280687)
- [Zinc binds to alpha-hydroxy-gamma-methylmercaptobutyric acid] inhibits the reaction [Diquat results in increased expression of IL1B mRNA] (PMID 32280687)
- [Zinc binds to alpha-hydroxy-gamma-methylmercaptobutyric acid] inhibits the reaction [Diquat results in decreased expression of NFE2L2 mRNA] (PMID 32280687)
- [Zinc binds to alpha-hydroxy-gamma-methylmercaptobutyric acid] inhibits the reaction [Diquat results in decreased expression of SOD1 mRNA] (PMID 32280687)
- [Zinc binds to alpha-hydroxy-gamma-methylmercaptobutyric acid] inhibits the reaction [Diquat results in increased expression of TNF mRNA] (PMID 32280687)

Effects on cell and tissue processes:
- [Zinc binds to alpha-hydroxy-gamma-methylmercaptobutyric acid] inhibits the reaction [Diquat results in decreased cell redox homeostasis], in Serum (PMID 32280687)
- [Zinc binds to alpha-hydroxy-gamma-methylmercaptobutyric acid] inhibits the reaction [[Diquat results in decreased cell redox homeostasis] which results in decreased abundance of Antioxidants], in Serum (PMID 32280687)
- [Zinc binds to alpha-hydroxy-gamma-methylmercaptobutyric acid] which results in increased cell redox homeostasis, in Serum (PMID 32280687)
- [[Zinc binds to alpha-hydroxy-gamma-methylmercaptobutyric acid] which results in increased cell redox homeostasis] which results in increased abundance of Antioxidants, in Serum (PMID 32280687)
- [Zinc binds to alpha-hydroxy-gamma-methylmercaptobutyric acid] inhibits the reaction [Diquat results in increased negative regulation of glutathione peroxidase activity], in Serum (PMID 32280687)
- [Zinc binds to alpha-hydroxy-gamma-methylmercaptobutyric acid] which results in increased positive regulation of glutathione peroxidase activity, in Serum (PMID 32280687)
- [Zinc binds to alpha-hydroxy-gamma-methylmercaptobutyric acid] which results in increased positive regulation of I-kappaB kinase/NF-kappaB signaling, in Jejunum (PMID 32280687)
- [Zinc binds to alpha-hydroxy-gamma-methylmercaptobutyric acid] which results in increased positive regulation of I-kappaB kinase/NF-kappaB signaling, in Ileum (PMID 32280687)
- [Zinc binds to alpha-hydroxy-gamma-methylmercaptobutyric acid] which results in increased positive regulation of superoxide dismutase activity, in Serum (PMID 32280687)
